Regulon: SdhR2 regulon
Organism: Geobacter metallireducens GS-15
Source: RegPrecise 3
Regulator type: Transcription factor
Size: 31 genes in 9 operons
Method: comparative genomics reconstruction; positions are relative to the first gene's start codon
Biological process: Tricarboxylic acid cycle
Regulator family: GntR/Others
Regulator locus tag: Gmet_0062
Regulog: SdhR2 - Desulfuromonadales

Regulated operons:
Operon hemL
  Site: GCGTATACTGTATACAA at -224 (score 5.9)
  hemL (Gmet_3356): Glutamate-1-semialdehyde aminotransferase (EC 5.4.3.8)
Operon acnB
  Site: TTGTATACAGTATCCAT at -94 (score 5.7)
  acnB (Gmet_1912): Aconitate hydratase 2 (EC 4.2.1.3) / 2-methylisocitrate dehydratase (EC 4.2.1.99)
Operon gltA
  Site: TTGTATACAGTATACTA at -215 (score 6.2)
  gltA (Gmet_2689): Citrate synthase (si) (EC 2.3.3.1)
Operon sdhC-sdhA-frdB
  Site: TAGTATACAGTATACAG at -243 (score 5.9)
  sdhC (Gmet_2397): Succinate dehydrogenase cytochrome b558 subunit
  sdhA (Gmet_2396): Succinate dehydrogenase flavoprotein subunit (EC 1.3.99.1)
  frdB (Gmet_2395): Succinate dehydrogenase iron-sulfur protein (EC 1.3.99.1)
Operon sfrB-sfrA
  Site: TTGCATACTGTATACAA at -99 (score 6.5)
  sfrB (Gmet_3023): Fe(III) reductase, beta subunit
  sfrA (Gmet_3022): Fe(III) reductase, alpha subunit
Operon nuoA-1-nuoB-nuoC-nouD-nuoE-1-nouF-Gura_4238-nuoH-1-nuoI-1-nuoJ-nuoK-nuoL-1-nuoM-1-nuoN-2
  Site: TTGTATACAGTATACGC at -111 (score 5.9)
  nuoA-1 (Gmet_3355): NADH ubiquinone oxidoreductase chain A (EC 1.6.5.3)
  nuoB (Gmet_3354): NADH-ubiquinone oxidoreductase chain B (EC 1.6.5.3)
  nuoC (Gmet_3353): NADH-ubiquinone oxidoreductase chain C (EC 1.6.5.3)
  nouD (Gmet_3352): NADH-ubiquinone oxidoreductase chain D (EC 1.6.5.3)
  nuoE-1 (Gmet_3351): NADH-ubiquinone oxidoreductase chain E (EC 1.6.5.3)
  nouF (Gmet_3350): NADH-ubiquinone oxidoreductase chain F (EC 1.6.5.3)
  Gura_4238 (Gmet_3349): NADH-ubiquinone oxidoreductase chain G (EC 1.6.5.3)
  nuoH-1 (Gmet_3348): NADH-ubiquinone oxidoreductase chain H (EC 1.6.5.3)
  nuoI-1 (Gmet_3347): NADH-ubiquinone oxidoreductase chain I (EC 1.6.5.3)
  nuoJ (Gmet_3346): NADH-ubiquinone oxidoreductase chain J (EC 1.6.5.3)
  nuoK (Gmet_3345): NADH-ubiquinone oxidoreductase chain K (EC 1.6.5.3)
  nuoL-1 (Gmet_3344): NADH-ubiquinone oxidoreductase chain L (EC 1.6.5.3)
  nuoM-1 (Gmet_3343): NADH-ubiquinone oxidoreductase chain M (EC 1.6.5.3)
  nuoN-2 (Gmet_3342): NADH-ubiquinone oxidoreductase chain N (EC 1.6.5.3)
Operon icd-mdh-Gura_2192-Gura_2191-Gura_2190-Gura_2189
  Site: TTGCATACTGTATACAC at -145 (score 6.2)
  icd (Gmet_1359): Isocitrate dehydrogenase [NADP] (EC 1.1.1.42); Monomeric isocitrate dehydrogenase [NADP] (EC 1.1.1.42)
  mdh (Gmet_1360): Malate dehydrogenase (EC 1.1.1.37)
  Gura_2192 (Gmet_1361): 2-oxoglutarate oxidoreductase, delta subunit, putative (EC 1.2.7.3)
  Gura_2191 (Gmet_1362): 2-oxoglutarate oxidoreductase, alpha subunit (EC 1.2.7.3)
  Gura_2190 (Gmet_1363): 2-oxoglutarate oxidoreductase, beta subunit (EC 1.2.7.3)
  Gura_2189 (Gmet_1364): 2-oxoglutarate oxidoreductase, gamma subunit (EC 1.2.7.3)
Operon sdhR2
  Site: TTGTATACTGTATACAA at -47 (score 6.8)
  sdhR2 (Gmet_0062): Transcriptional regulator of central carbohydrate metabolism, GntR family
Operon Gura_4160-Gura_4159
  Site: TTGTATACAGTATACAA at -135 (score 6.8)
  Gura_4160 (Gmet_0063): K+ transport systems, NAD-binding component
  Gura_4159 (Gmet_0064): Sugar phosphate isomerases/epimerases
